Pathway: Carbohydrate degradation
Organism: Chlamydia muridarum (strain MoPn / Nigg)

Class: Carbohydrate degradation

Member: Ribulose-phosphate 3-epimerase, gene rpe (TC_0397), UniProt Q9PKR7, EC 5.1.3.1
  D-ribulose 5-phosphate = D-xylulose 5-phosphate [RHEA:13677]
  Cofactors: a divalent metal cation
  Evidence for the pathway: by sequence model
